Regulon: iclR regulon
Species: Escherichia coli K-12 MG1655
Database: CoryneRegNet 7
Regulator gene: b4018, DNA-binding transcriptional repressor IclR

Repressed targets (4):
- iclR (b4018), DNA-binding transcriptional repressor IclR: site TGGAAATCATTTTCA, experimental (RegulonDB)
Operon starting at b4014
  - aceA (b4015), isocitrate lyase: experimental (RegulonDB)
  - aceK (b4016), isocitrate dehydrogenase kinase/phosphatase: experimental (RegulonDB)
  - aceB (b4014), malate synthase A: site ACCTTCG and GCCTTTT and ATTTCCG and AGCAGGT and TTTAATT and TGGAAATTGTTTTTG and TTTTGCA, experimental (RegulonDB)
